The balance of PTEN, AKT, and GSK3 in the meaning of their functions may be important for individual psychiatric health
Roles of PI3K/AKT/GSK3 Pathway Involved in Psychiatric Illnesses. Satoru Matsuda, et al. Diseases. 2019 Mar;7(1):22. PMC6473240, Figure 3

The balance of PTEN, AKT, and GSK3 in the meaning of their functions may be important for individual psychiatric health. Several food and/or dietary components may provide improved balance of the signaling via the modulation of the functional activities.

Text mining of the figure suggests these Homo sapiens genes: BCR, GSK3B, AKT1, AKT2, GSK3A, PTEN, AKT3
